Drug: Polyethylene Glycol 3350, sodium sulfate, sodium chloride, potassium chloride, sodium ascorbate and ascorbic acid
KEGG drug D11552
Also called: Moviprep (TN); Plenvu (TN)

## Properties
- Component: Polyethylene glycol 3350, (Sodium sulfate | Anhydous sodium sulfate), Sodium chloride, Potassium chloride, Sodium ascorbate, Ascorbic acid

## Efficacy
- Laxative

## Classification
- USP drug classification > Gastrointestinal Agents > Gastrointestinal Agents, Other > Ascorbic Acid/ Polyethylene Glycol 3350/ Potassium Chloride/ Sodium Ascorbate/ Sodium Chloride/ Sodium Sulfate

## Comment
- Product: D11552<US>

## Cross-references
- PubChem: 384585528
